A compound

Properties:
* Formula: C36H52O13
* Exact mass: 692.3408
* Mol weight: 692.79

Classification:
* Lipids > ST  Sterol lipids > ST01 Sterols > ST0113 Bufanolides and derivatives
* Phytochemical compounds > Terpenoids > Steroids > Bufanolide

Name of this compound: Scillaren A
KEGG compound C08879
Also called: Scillarenin 3-O-glucosylrhamnoside

Cross-references:
* CAS: 124-99-2
* PubChem: 11072
* LIPIDMAPS: LMST01130005
* KNApSAcK: C00003636
* NIKKAJI: J13.819C
